Organism: Homo sapiens

Regulation collected from pathway and interaction resources:
FOXP3 (Forkhead box protein P3) regulates transcription of [this gene product] [HTRIdb; PMID 20554955]
microRNAs without a cited paper, each targets the mRNA of [this gene product]: hsa-miR-21 [miR2Disease]
Binding partners, no direction known: MAGOH [HINT, IntAct; PMID 16209946, 19410547, 19478851, 23084401, 25616068, 33961781, 18066079]; PRNP [Lit-BM-17, SPIKE; PMID 18482256]; PRNP [Lit-BM-17, SPIKE; PMID 18482256]

Intercellular roles and location: intracellular

Target: PYM1
Identifier: Q9BRP8
Protein name: Partner of Y14 and mago